5-hydroxyindole
Mus musculus, Comparative Toxicogenomics Database, MeSH C026785

Interactions in context:
- SULT1A1 protein results in increased sulfation of 5-hydroxyindole (PMID 11181495)
